MNXR202502: reaction in the MetaNetX namespace

Reaction: reduced [NADPH--hemoprotein reductase] (MNXM1090405) + dodecanoate (MNXM402) + O2 (MNXM735438) = oxidized [NADPH--hemoprotein reductase] (MNXM1090406) + 5-hydroxydodecanoate (MNXM145413) + H2O (WATER)
Not balanced or not checked.
Compounds:
- reduced [NADPH--hemoprotein reductase] (MNXM1090405; rheaG:11964)
- dodecanoate (MNXM402; chebi:18262), C12H23O2, charge -1, SMILES CCCCCCCCCCCC(=O)[O-]
- O2 (MNXM735438; chebi:15379), O2, charge 0, SMILES O=O
- oxidized [NADPH--hemoprotein reductase] (MNXM1090406; rheaG:11965)
- 5-hydroxydodecanoate (MNXM145413; chebi:195418), C12H23O3, charge -1, SMILES CCCCCCCC(O)CCCC(=O)[O-]
- H2O (WATER; mnx:WATER), H2O, charge 0, SMILES [H]O[H]

The same reaction in each source database:
- Rhea 76723: dodecanoate + reduced [NADPH--hemoprotein reductase] + O2 = 5-hydroxydodecanoate + oxidized [NADPH--hemoprotein reductase] + H2O + H(+)
